Relations of Homo sapiens SLCO1B1 in Recon X, through Pathway Commons
These relations were computed from reaction records, so a cited paper may support only one of the underlying steps.

SLCO1B1 catalyses a step that follows the step catalysed by ABCB11 [PMID 9007731, 9334206, 9738950, 9806540, 9813153, 12507753]; ABCC1 [PMID 9334206, 10358072, 12507753]; ABCC4 [PMID 9007731, 9334206, 11447229, 12507753, 12637526, 12835412]; ACOT6 [PMID 9007731, 9334206, 10817395, 10944470, 11454857, 11673457 and 1 more]; ACP2 [PMID 3741411, 6884990, 9007731, 9334206, 10884298, 12239217 and 3 more]; ACP3 [PMID 3741411, 6884990, 9007731, 9334206, 10884298, 12239217 and 3 more]; ACP5 [PMID 3741411, 6884990, 9007731, 9334206, 10884298, 12239217 and 3 more]; ACP6 [PMID 3741411, 6884990, 9007731, 9334206, 10884298, 12239217 and 3 more]; ALPG [PMID 3741411, 6884990, 9007731, 9334206, 10884298, 12239217 and 3 more]; ALPI [PMID 3741411, 6884990, 9007731, 9334206, 10884298, 12239217 and 3 more]; ALPL [PMID 3741411, 6884990, 9007731, 9334206, 10884298, 12239217 and 3 more]; ALPP [PMID 3741411, 6884990, 9007731, 9334206, 10884298, 12239217 and 3 more]; BAAT [PMID 9007731, 9334206, 10817395, 10944470, 11454857, 11673457 and 1 more]; BLVRA [PMID 7656592, 8117274, 9334206, 10358072, 12456881, 12507753]; BLVRB [PMID 7656592, 8117274, 9334206, 10358072, 12456881, 12507753]; CA1 [PMID 7574487, 9007731, 9334206, 10358072, 11101628, 11172051 and 3 more]; CA12 [PMID 7574487, 9007731, 9334206, 10358072, 11101628, 11172051 and 3 more]; CA13 [PMID 7574487, 9007731, 9334206, 10358072, 11101628, 11172051 and 3 more]; CA2 [PMID 7574487, 9007731, 9334206, 10358072, 11101628, 11172051 and 3 more]; CA3 [PMID 7574487, 9007731, 9334206, 10358072, 11101628, 11172051 and 3 more]; CA4 [PMID 7574487, 9007731, 9334206, 10358072, 11101628, 11172051 and 3 more]; CA7 [PMID 7574487, 9007731, 9334206, 10358072, 11101628, 11172051 and 3 more]; CA9 [PMID 7574487, 9007731, 9334206, 10358072, 11101628, 11172051 and 3 more]; ENPP1 [PMID 3741411, 6884990, 9007731, 9334206, 10884298, 12239217 and 3 more]; FASN [PMID 9334206, 10358072, 12507753, 16847695, 16983557].
SLCO1B1 catalyses a step that follows the step catalysed by HIBCH [PMID 1968061, 9334206, 10358072, 12507753]; NUDT12 [PMID 3741411, 6884990, 9007731, 9334206, 10884298, 12239217 and 3 more]; RRM1 [PMID 9007731, 9334206, 10358072, 12507753, 14722772]; RRM2 [PMID 9007731, 9334206, 10358072, 12507753, 14722772]; RRM2B [PMID 9007731, 9334206, 10358072, 12507753, 14722772]; SLC10A2 [PMID 6469982, 7592981, 8132774, 9007731, 9109432, 9334206 and 3 more]; SLC11A2 [PMID 9007731, 9334206, 10358072, 11076394, 11076396, 12507753 and 1 more]; SLC13A3 [PMID 9007731, 9334206, 10358072, 11076394, 11076396, 12507753 and 1 more]; SLC16A2 [PMID 7981683, 9007731, 9334206, 12507753, 12871948]; SLC26A1 [PMID 9007731, 9334206, 10358072, 12507753, 12759755]; SLC26A11 [PMID 9007731, 9334206, 10358072, 12507753, 12759755]; SLC26A2 [PMID 9007731, 9334206, 10358072, 12507753, 12759755]; SLC26A3 [PMID 9007731, 9334206, 10358072, 12507753, 12759755]; SLC26A7 [PMID 9007731, 9334206, 10358072, 12507753, 12759755]; SLC26A9 [PMID 9007731, 9334206, 10358072, 12507753, 12759755]; SLC4A1 [PMID 9007731, 9334206, 10358072, 11302728, 12027221, 12507753 and 1 more]; SLC4A10 [PMID 9007731, 9334206, 10358072, 12507753, 14722772]; SLC4A2 [PMID 9007731, 9334206, 10358072, 11302728, 12027221, 12507753 and 1 more]; SLC4A7 [PMID 9007731, 9334206, 10358072, 10993873, 11875267, 12507753 and 1 more]; SLC4A8 [PMID 9007731, 9334206, 10358072, 12507753, 14722772]; SLC4A9 [PMID 9007731, 9334206, 10358072, 11302728, 12027221, 12507753 and 1 more]; SLC7A9 [PMID 9007731, 9334206, 10358072, 11076394, 11076396, 12507753 and 1 more]; SLCO1A2 [PMID 8787677, 9007731, 9334206, 10358072, 12507753]; SLCO1C1 [PMID 9007731, 9334206, 10358072, 12507753]; SLCO2A1 [PMID 8787677, 9007731, 9334206, 10358072, 12507753].
SLCO1B1 catalyses a step that follows the step catalysed by SLCO2B1 [PMID 9007731, 9334206, 10358072, 12507753]; SLCO3A1 [PMID 8787677, 9007731, 9334206, 10358072, 12507753]; SLCO4A1 [PMID 8787677, 9007731, 9334206, 10358072, 12507753]; SULT1E1 [PMID 1588921, 8185618, 9007731, 9334206, 11535246, 12507753]; SULT2A1 [PMID 1588921, 9007731, 9334206, 11535246, 12507753].
SLCO1B1 catalyses a step that precedes the step catalysed by ABCB11 [PMID 9007731, 9334206, 9738950, 9806540, 9813153, 12507753]; ABCC1 [PMID 9334206, 10358072, 12507753]; ABCC4 [PMID 9007731, 9334206, 11447229, 12507753, 12637526, 12835412 and 3 more]; ACACA [PMID 9007731, 9334206, 10358072, 12507753]; ACACB [PMID 9007731, 9334206, 10358072, 12507753]; ACOT6 [PMID 9007731, 9334206, 10817395, 10944470, 11454857, 11673457 and 1 more]; ACP2 [PMID 3741411, 6884990, 9007731, 9334206, 10884298, 12239217 and 3 more]; ACP3 [PMID 3741411, 6884990, 9007731, 9334206, 10884298, 12239217 and 3 more]; ACP5 [PMID 3741411, 6884990, 9007731, 9334206, 10884298, 12239217 and 3 more]; ACP6 [PMID 3741411, 6884990, 9007731, 9334206, 10884298, 12239217 and 3 more]; ALPG [PMID 3741411, 6884990, 9007731, 9334206, 10884298, 12239217 and 3 more]; ALPI [PMID 3741411, 6884990, 9007731, 9334206, 10884298, 12239217 and 3 more]; ALPL [PMID 3741411, 6884990, 9007731, 9334206, 10884298, 12239217 and 3 more]; ALPP [PMID 3741411, 6884990, 9007731, 9334206, 10884298, 12239217 and 3 more]; BAAT [PMID 9007731, 9334206, 10817395, 10944470, 11454857, 11673457 and 1 more]; CA1 [PMID 7574487, 9007731, 9334206, 10358072, 11101628, 11172051 and 3 more]; CA12 [PMID 7574487, 9007731, 9334206, 10358072, 11101628, 11172051 and 3 more]; CA13 [PMID 7574487, 9007731, 9334206, 10358072, 11101628, 11172051 and 3 more]; CA2 [PMID 7574487, 9007731, 9334206, 10358072, 11101628, 11172051 and 3 more]; CA3 [PMID 7574487, 9007731, 9334206, 10358072, 11101628, 11172051 and 3 more]; CA4 [PMID 7574487, 9007731, 9334206, 10358072, 11101628, 11172051 and 3 more]; CA7 [PMID 7574487, 9007731, 9334206, 10358072, 11101628, 11172051 and 3 more]; CA9 [PMID 7574487, 9007731, 9334206, 10358072, 11101628, 11172051 and 3 more]; CAD [PMID 9007731, 9334206, 10358072, 12507753]; ENPP1 [PMID 3741411, 6884990, 9007731, 9334206, 10884298, 12239217 and 3 more].
SLCO1B1 catalyses a step that precedes the step catalysed by HIBCH [PMID 1968061, 9334206, 10358072, 12507753]; NUDT12 [PMID 3741411, 6884990, 9007731, 9334206, 10884298, 12239217 and 3 more]; RRM1 [PMID 9007731, 9334206, 10358072, 12507753, 14722772]; RRM2 [PMID 9007731, 9334206, 10358072, 12507753, 14722772]; RRM2B [PMID 9007731, 9334206, 10358072, 12507753, 14722772]; SLC10A2 [PMID 6469982, 7592981, 8132774, 9007731, 9109432, 9334206 and 3 more]; SLC11A2 [PMID 9007731, 9334206, 10358072, 11076394, 11076396, 12507753 and 1 more]; SLC13A3 [PMID 9007731, 9334206, 10358072, 11076394, 11076396, 12507753 and 1 more]; SLC16A2 [PMID 7981683, 9007731, 9334206, 12507753, 12871948]; SLC26A1 [PMID 9007731, 9334206, 10358072, 12507753, 12759755]; SLC26A11 [PMID 9007731, 9334206, 10358072, 12507753, 12759755]; SLC26A2 [PMID 9007731, 9334206, 10358072, 12507753, 12759755]; SLC26A3 [PMID 9007731, 9334206, 10358072, 12507753, 12759755]; SLC26A7 [PMID 9007731, 9334206, 10358072, 12507753, 12759755]; SLC26A9 [PMID 9007731, 9334206, 10358072, 12507753, 12759755]; SLC4A1 [PMID 9007731, 9334206, 10358072, 11302728, 12027221, 12507753 and 1 more]; SLC4A10 [PMID 9007731, 9334206, 10358072, 12507753, 14722772]; SLC4A2 [PMID 9007731, 9334206, 10358072, 11302728, 12027221, 12507753 and 1 more]; SLC4A7 [PMID 9007731, 9334206, 10358072, 10993873, 11875267, 12507753 and 1 more]; SLC4A8 [PMID 9007731, 9334206, 10358072, 12507753, 14722772]; SLC4A9 [PMID 9007731, 9334206, 10358072, 11302728, 12027221, 12507753 and 1 more]; SLC7A9 [PMID 9007731, 9334206, 10358072, 11076394, 11076396, 12507753 and 1 more]; SLCO1A2 [PMID 8787677, 9007731, 9334206, 10358072, 12507753]; SLCO1C1 [PMID 9007731, 9334206, 10358072, 12507753]; SLCO2A1 [PMID 8787677, 9007731, 9334206, 10358072, 12507753].
SLCO1B1 catalyses a step that precedes the step catalysed by SLCO2B1 [PMID 9007731, 9334206, 10358072, 12507753]; SLCO3A1 [PMID 8787677, 9007731, 9334206, 10358072, 12507753]; SLCO4A1 [PMID 8787677, 9007731, 9334206, 10358072, 12507753]; STS [PMID 2668275, 6957717, 9007731, 9334206, 12507753]; UGT1A1 [PMID 7263841, 8405382, 9007731, 9334206, 11442279, 12507753 and 2 more].
SLCO1B1 controls transport of the chemical 17beta-estradiol 3-glucosiduronic acid [PMID 9007731, 9334206, 12507753]; 3,3',5-triiodo-L-thyronine [PMID 9007731, 9334206, 12507753]; L-thyroxine [PMID 9007731, 9334206, 10358072, 10601278, 10873595, 11316767 and 4 more]; bilirubin(2-) [PMID 9334206, 10358072, 10644574, 11023036, 11134001, 11159893 and 4 more]; bis(beta-glucosyluronate)bilirubin [PMID 9334206, 10358072, 12507753]; cholate [PMID 9007731, 9334206, 12507753]; dehydroepiandrosterone sulfate(1-) [PMID 9007731, 9334206, 12507753]; estrone 3-sulfate(1-) [PMID 9007731, 9334206, 12507753]; glycocholate [PMID 9007731, 9334206, 10358072, 10601278, 11159893, 12507753 and 2 more]; hydrogencarbonate [PMID 9007731, 9334206, 10358072, 12507753]; leukotriene C4(2-) [PMID 9334206, 10358072, 12507753]; mono(glucosyluronic acid)bilirubin(2-) [PMID 9334206, 10358072, 12507753]; taurocholate [PMID 9007731, 9334206, 10358072, 10601278, 11159893, 12507753 and 2 more].